ElaB protein
KEGG ortholog K05594
Symbol: elaB

## Functional classification
* KEGG Orthology (KO) > Not Included in Pathway or Brite > Poorly characterized > General function prediction only

## Genes in model organisms
* Escherichia coli K-12 MG1655: elaB

## Cross-references
* COG: COG4575
